Reaction: IkB-alpha + ATP = IkB-alpha phosphorylated + ADP
Not balanced or not checked.
Compounds:
- IkB-alpha (MNXM167978; sabiorkM:28599)
- ATP (MNXM3; chebi:30616), C10H12N5O13P3, charge -4, SMILES NC1=NC=NC2=C1N=CN2[C@@H]1O[C@H](COP(=O)([O-])OP(=O)([O-])OP(=O)([O-])[O-])[C@@H](O)[C@H]1O
- IkB-alpha phosphorylated (MNXM167979; sabiorkM:28598)
- ADP (MNXM40333; chebi:456216), C10H12N5O10P2, charge -3, SMILES NC1=NC=NC2=C1N=CN2[C@@H]1O[C@H](COP(=O)([O-])OP(=O)([O-])[O-])[C@@H](O)[C@H]1O

The same reaction in each source database:
- SABIO-RK: ATP + IkB-alpha = ADP + IkB-alpha phosphorylated

Names: IkappaB kinase
EC numbers: 2.7.11.10 (IkappaB kinase)
Source identifiers: SABIO-RK 13248
MetaNetX MNXR131880
